BUL1 (SGD:S000004888)
GO-CAM causal activity model. Organism: Saccharomyces cerevisiae S288C.

Annotated activities:
- BUL1 acts in protein polyubiquitination [PMID 8668140]
- BUL1 acts in protein monoubiquitination [PMID 8668140]
- BUL1 acts in ATP export [PMID 26585826]
- BUL1 acts in mitochondrion inheritance [PMID 10366593]
- BUL1 acts in ubiquitin-dependent endocytosis (part of response to glucose; input JEN1) [PMID 29514933]
- BUL1 has ubiquitin-ubiquitin ligase activity [PMID 11352928]
Other statements:
- BUL1 (part of ubiquitin ligase complex) [PMID 9931424]